Pathway: glycolysis
Organism: Mycolicibacterium gilvum (strain PYR-GCK) (Mycobacterium gilvum (strain PYR-GCK))

Class: Carbohydrate degradation

Sub-pathway: D-glyceraldehyde 3-phosphate and glycerone phosphate from D-glucose
Step 2 of 4: Glucose-6-phosphate isomerase, gene pgi (Mflv_1857), UniProt A4T6W8, EC 5.3.1.9
  alpha-D-glucose 6-phosphate = beta-D-fructose 6-phosphate [RHEA:11816]
  Location: Cytoplasm
  Evidence for the pathway: by sequence model

Sub-pathway: D-glyceraldehyde 3-phosphate from glycerone phosphate
Step 1 of 1: Triosephosphate isomerase, gene tpiA (Mflv_3708), UniProt A4TC25, EC 5.3.1.1
  D-glyceraldehyde 3-phosphate = dihydroxyacetone phosphate [RHEA:18585]
  Location: Cytoplasm
  Function: Involved in the gluconeogenesis. Catalyzes stereospecifically the conversion of dihydroxyacetone phosphate (DHAP) to D-glyceraldehyde-3-phosphate (G3P).
  Evidence for the pathway: by sequence model

Sub-pathway: pyruvate from D-glyceraldehyde 3-phosphate
Step 2 of 5: Phosphoglycerate kinase, gene pgk (Mflv_3709), UniProt A4TC15, EC 2.7.2.3
  (2R)-3-phosphoglycerate + ATP = (2R)-3-phospho-glyceroyl phosphate + ADP [RHEA:14801]
  Location: Cytoplasm
  Evidence for the pathway: by sequence model
Step 4 of 5: Enolase, gene eno (Mflv_1954), UniProt A4T6L5, EC 4.2.1.11
  (2R)-2-phosphoglycerate = phosphoenolpyruvate + H2O [RHEA:10164]
  Cofactors: Mg(2+)
  Location: Cytoplasm. Secreted. Cell surface
  Function: Catalyzes the reversible conversion of 2-phosphoglycerate (2-PG) into phosphoenolpyruvate (PEP). It is essential for the degradation of carbohydrates via glycolysis.
  Evidence for the pathway: by sequence model
